Candidate Homo sapiens genes, from OCR of the figure and alias matching: TP53, STAT3, TIMP2, BAD, TIMP1, CDK4, CDK1
Candidate Mus musculus genes, from OCR of the figure and alias matching: Stat3, Timp2, Bad, Timp1, Cdk4, Cdk1

Caption: Schematic presentation of possible mechanism of VERU-111 in CxCa
Paper: VERU-111 suppresses tumor growth and metastatic phenotypes of cervical cancer cells through the activation of p53 signaling pathway. Vivek K Kashyap, et al. Cancer Lett. ;470:64-74. PMC8059100, F8
Pathway figure: Schematic presentation of possible mechanism of VERU-111 in CxCa
